# Omeprazole Drug Metabolism Action Pathway (PW144464)

Organism: Homo sapiens
Category: Drug Action

## Compounds and other labels in the diagram
Omeprazole